Relations of Homo sapiens MRPS30-DT in Comparative Toxicogenomics Database, through Pathway Commons

MRPS30-DT is affected by gold molecular entity [PMID 34973136].